MNXR137765: Myristoyl-[acyl-carrier protein] synthase

Reaction: NADH (MNXM10) + (Z)-tetradec-7-enoyl-[acyl-carrier protein] (MNXM1469) = myristoyl-[acyl-carrier protein] (MNXM728548) + NAD(+) (MNXM8)
Not balanced or not checked.
Compounds:
- NADH (MNXM10; chebi:57945), C21H27N7O14P2, charge -2, SMILES NC(=O)C1=CN([C@@H]2O[C@H](COP(=O)([O-])OP(=O)([O-])OC[C@H]3O[C@@H](N4C=NC5=C4N=CN=C5N)[C@H](O)[C@@H]3O)[C@@H](O)[C@H]2O)C=CC1
- (Z)-tetradec-7-enoyl-[acyl-carrier protein] (MNXM1469; chebi:76519), C14H25OS*, charge 0, SMILES [*]SC(=O)CCCCC/C=C\CCCCCC
- myristoyl-[acyl-carrier protein] (MNXM728548; chebi:50651), C14H27OS*, charge 0, SMILES [*]SC(=O)CCCCCCCCCCCCC
- NAD(+) (MNXM8; chebi:57540), C21H26N7O14P2, charge -1, SMILES NC(=O)C1=CC=C[N+]([C@@H]2O[C@H](COP(=O)([O-])OP(=O)([O-])OC[C@H]3O[C@@H](N4C=NC5=C4N=CN=C5N)[C@H](O)[C@@H]3O)[C@@H](O)[C@H]2O)=C1

The same reaction in each source database:
- ModelSEED rxn13850 (Myristoyl-[acyl-carrier protein] synthase; MAT6): NADH + 2 H+ + Tetradecenoyl-ACP = NAD + Myristoyl-ACP
